Terpenoid biosynthesis in Aspergillus oryzae (strain ATCC 42149 / RIB 40) (Yellow koji mold)

Class: Secondary metabolite biosynthesis

Member: Nonribosomal peptide synthetase astA, gene astA, UniProt Q2UEK2, EC 6.3.2.-
  7beta,14,16-trihydroxyconfertifolin + benzoate + H(+) => dideacetyl astellolide A + H2O [RHEA:81067] PMID:27628599
  7beta,14,16-trihydroxyconfertifolin + 4-hydroxybenzoate + H(+) => dideacetyl astellolide B + H2O [RHEA:81071] PMID:27628599
  Evidence for the pathway: experimental (PMID:27628599)
Member: Cytochrome P450 monooxygenase astB, gene astB, UniProt Q2UEK3, EC 1.-.-.-
  Cofactors: heme
  Function: Cytochrome P450 monooxygenase; part of the gene cluster that mediates the biosynthesis of astellolides, drimane-type sesquiterpene esters that show antimicrobial, anti-inflammatory, and anti-tumor activities (PubMed:27628599). The first step in astellolide biosynthesis is performed by the sesquiterpene cyclase astC that catalyzes the formation of drimanyl pyrophosphate from farnesyl pyrophosphate (PubMed:27628599). Drimanyl pyrophosphate is then dephosphorylated by the sesquiterpene phosphatase astI to produce drimanyl monophosphate which is further dephosphorylated to drim-8-ene-11-ol by atsK (PubMed:27628599). Drim-8-ene-11-ol is converted to confertifolin, probably by the cytochrome P450 monooxygenase astD and/or the dehydrogenase astE (PubMed:27628599). The cytochrome P450 monooxygenases astB, astF and astJ then hydroxylate confertifolin at C6, C14, or C15 to form trihydroxy confertifolin (PubMed:27628599). The nonribosomal peptide synthetase astA catalyzes ester bond formation between trihydroxy contifolin and benzoic acid (BA) or 4-hydroxy benzoic acid (4HBA), leading to the formation of dideacetyl astellolides A and B, respectively (PubMed:27628599). Finally, the O-acetyltransferase astG converts dideacetyl astellolides A and B into deacetyl astellolides A and B (PubMed:27628599).
  Evidence for the pathway: experimental (PMID:27628599)
Member: Sesquiterpene cyclase astC, gene astC, UniProt Q2UEK4, EC 4.2.3.-
  (2E,6E)-farnesyl diphosphate => (S,S)-drim-8-en-11-yl diphosphate [RHEA:80979] PMID:27628599
  Function: Sesquiterpene cyclase; part of the gene cluster that mediates the biosynthesis of astellolides, drimane-type sesquiterpene esters that show antimicrobial, anti-inflammatory, and anti-tumor activities (PubMed:27628599). The first step in astellolide biosynthesis is performed by the sesquiterpene cyclase astC that catalyzes the formation of drimanyl pyrophosphate from farnesyl pyrophosphate (PubMed:27628599). Drimanyl pyrophosphate is then dephosphorylated by the sesquiterpene phosphatase astI to produce drimanyl monophosphate which is further dephosphorylated to drim-8-ene-11-ol by atsK (PubMed:27628599). Drim-8-ene-11-ol is converted to confertifolin, probably by the cytochrome P450 monooxygenase astD and/or the dehydrogenase astE (PubMed:27628599). The cytochrome P450 monooxygenases astB, astF and astJ then hydroxylate confertifolin at C6, C14, or C15 to form trihydroxy confertifolin (PubMed:27628599). The nonribosomal peptide synthetase astA catalyzes ester bond formation between trihydroxy contifolin and benzoic acid (BA) or 4-hydroxy benzoic acid (4HBA), leading to the formation of dideacetyl astellolides A and B, respectively (PubMed:27628599). Finally, the O-acetyltransferase astG converts dideacetyl astellolides A and B into deacetyl astellolides A and B (PubMed:27628599).
  Evidence for the pathway: experimental (PMID:27628599)
Member: Cytochrome P450 monooxygenase astD, gene astD, UniProt Q2UEK5, EC 1.-.-.-
  Cofactors: heme
  Location: Membrane; Single-pass membrane protein
  Function: Cytochrome P450 monooxygenase; part of the gene cluster that mediates the biosynthesis of astellolides, drimane-type sesquiterpene esters that show antimicrobial, anti-inflammatory, and anti-tumor activities (PubMed:27628599). The first step in astellolide biosynthesis is performed by the sesquiterpene cyclase astC that catalyzes the formation of drimanyl pyrophosphate from farnesyl pyrophosphate (PubMed:27628599). Drimanyl pyrophosphate is then dephosphorylated by the sesquiterpene phosphatase astI to produce drimanyl monophosphate which is further dephosphorylated to drim-8-ene-11-ol by atsK (PubMed:27628599). Drim-8-ene-11-ol is converted to confertifolin, probably by the cytochrome P450 monooxygenase astD and/or the dehydrogenase astE (PubMed:27628599). The cytochrome P450 monooxygenases astB, astF and astJ then hydroxylate confertifolin at C6, C14, or C15 to form trihydroxy confertifolin (PubMed:27628599). The nonribosomal peptide synthetase astA catalyzes ester bond formation between trihydroxy contifolin and benzoic acid (BA) or 4-hydroxy benzoic acid (4HBA), leading to the formation of dideacetyl astellolides A and B, respectively (PubMed:27628599). Finally, the O-acetyltransferase astG converts dideacetyl astellolides A and B into deacetyl astellolides A and B (PubMed:27628599).
  Evidence for the pathway: experimental (PMID:27628599)
Member: Short chain dehydrogenase/reductase astE, gene astEA, UniProt Q2UEK6, EC 1.1.-.-
  Function: Short chain dehydrogenase/reductase; part of the gene cluster that mediates the biosynthesis of astellolides, drimane-type sesquiterpene esters that show antimicrobial, anti-inflammatory, and anti-tumor activities (PubMed:27628599). The first step in astellolide biosynthesis is performed by the sesquiterpene cyclase astC that catalyzes the formation of drimanyl pyrophosphate from farnesyl pyrophosphate (PubMed:27628599). Drimanyl pyrophosphate is then dephosphorylated by the sesquiterpene phosphatase astI to produce drimanyl monophosphate which is further dephosphorylated to drim-8-ene-11-ol by atsK (PubMed:27628599). Drim-8-ene-11-ol is converted to confertifolin, probably by the cytochrome P450 monooxygenase astD and/or the dehydrogenase astE (PubMed:27628599). The cytochrome P450 monooxygenases astB, astF and astJ then hydroxylate confertifolin at C6, C14, or C15 to form trihydroxy confertifolin (PubMed:27628599). The nonribosomal peptide synthetase astA catalyzes ester bond formation between trihydroxy contifolin and benzoic acid (BA) or 4-hydroxy benzoic acid (4HBA), leading to the formation of dideacetyl astellolides A and B, respectively (PubMed:27628599). Finally, the O-acetyltransferase astG converts dideacetyl astellolides A and B into deacetyl astellolides A and B (PubMed:27628599).
  Evidence for the pathway: experimental (PMID:27628599)
Member: Cytochrome P450 monooxygenase astF, gene astF, UniProt Q2UEK7, EC 1.-.-.-
  Cofactors: heme
  Location: Membrane; Single-pass membrane protein
  Function: Cytochrome P450 monooxygenase; part of the gene cluster that mediates the biosynthesis of astellolides, drimane-type sesquiterpene esters that show antimicrobial, anti-inflammatory, and anti-tumor activities (PubMed:27628599). The first step in astellolide biosynthesis is performed by the sesquiterpene cyclase astC that catalyzes the formation of drimanyl pyrophosphate from farnesyl pyrophosphate (PubMed:27628599). Drimanyl pyrophosphate is then dephosphorylated by the sesquiterpene phosphatase astI to produce drimanyl monophosphate which is further dephosphorylated to drim-8-ene-11-ol by atsK (PubMed:27628599). Drim-8-ene-11-ol is converted to confertifolin, probably by the cytochrome P450 monooxygenase astD and/or the dehydrogenase astE (PubMed:27628599). The cytochrome P450 monooxygenases astB, astF and astJ then hydroxylate confertifolin at C6, C14, or C15 to form trihydroxy confertifolin (PubMed:27628599). The nonribosomal peptide synthetase astA catalyzes ester bond formation between trihydroxy contifolin and benzoic acid (BA) or 4-hydroxy benzoic acid (4HBA), leading to the formation of dideacetyl astellolides A and B, respectively (PubMed:27628599). Finally, the O-acetyltransferase astG converts dideacetyl astellolides A and B into deacetyl astellolides A and B (PubMed:27628599).
  Evidence for the pathway: experimental (PMID:27628599)
Member: O-acetyltransferase astG, gene astGA, UniProt Q2UEK8, EC 2.3.1.-
  dideacetyl astellolide A + acetyl-CoA => 14-deacetyl astellolide A + CoA [RHEA:81075] PMID:27628599
  dideacetyl astellolide B + acetyl-CoA => 14-deacetyl astellolide B + CoA [RHEA:81079] PMID:27628599
  Function: O-acetyltransferase; part of the gene cluster that mediates the biosynthesis of astellolides, drimane-type sesquiterpene esters that show antimicrobial, anti-inflammatory, and anti-tumor activities (PubMed:27628599). The first step in astellolide biosynthesis is performed by the sesquiterpene cyclase astC that catalyzes the formation of drimanyl pyrophosphate from farnesyl pyrophosphate (PubMed:27628599). Drimanyl pyrophosphate is then dephosphorylated by the sesquiterpene phosphatase astI to produce drimanyl monophosphate which is further dephosphorylated to drim-8-ene-11-ol by atsK (PubMed:27628599). Drim-8-ene-11-ol is converted to confertifolin, probably by the cytochrome P450 monooxygenase astD and/or the dehydrogenase astE (PubMed:27628599). The cytochrome P450 monooxygenases astB, astF and astJ then hydroxylate confertifolin at C6, C14, or C15 to form trihydroxy confertifolin (PubMed:27628599). The nonribosomal peptide synthetase astA catalyzes ester bond formation between trihydroxy contifolin and benzoic acid (BA) or 4-hydroxy benzoic acid (4HBA), leading to the formation of dideacetyl astellolides A and B, respectively (PubMed:27628599). Finally, the O-acetyltransferase astG converts dideacetyl astellolides A and B into deacetyl astellolides A and B (PubMed:27628599).
  Evidence for the pathway: experimental (PMID:27628599)
Member: Sesquiterpene phosphatase astI, gene astI, UniProt Q2UEL0, EC 3.1.3.-
  (S,S)-drim-8-en-11-yl diphosphate + H2O => (S,S)-drim-8-en-11-yl phosphate + phosphate + H(+) [RHEA:80983] PMID:27628599
  Evidence for the pathway: experimental (PMID:27628599)
Member: Cytochrome P450 monooxygenase astJ, gene astJ, UniProt Q2UEL1, EC 1.-.-.-
  Cofactors: heme
  Function: Cytochrome P450 monooxygenase; part of the gene cluster that mediates the biosynthesis of astellolides, drimane-type sesquiterpene esters that show antimicrobial, anti-inflammatory, and anti-tumor activities (PubMed:27628599). The first step in astellolide biosynthesis is performed by the sesquiterpene cyclase astC that catalyzes the formation of drimanyl pyrophosphate from farnesyl pyrophosphate (PubMed:27628599). Drimanyl pyrophosphate is then dephosphorylated by the sesquiterpene phosphatase astI to produce drimanyl monophosphate which is further dephosphorylated to drim-8-ene-11-ol by atsK (PubMed:27628599). Drim-8-ene-11-ol is converted to confertifolin, probably by the cytochrome P450 monooxygenase astD and/or the dehydrogenase astE (PubMed:27628599). The cytochrome P450 monooxygenases astB, astF and astJ then hydroxylate confertifolin at C6, C14, or C15 to form trihydroxy confertifolin (PubMed:27628599). The nonribosomal peptide synthetase astA catalyzes ester bond formation between trihydroxy contifolin and benzoic acid (BA) or 4-hydroxy benzoic acid (4HBA), leading to the formation of dideacetyl astellolides A and B, respectively (PubMed:27628599). Finally, the O-acetyltransferase astG converts dideacetyl astellolides A and B into deacetyl astellolides A and B (PubMed:27628599).
  Evidence for the pathway: experimental (PMID:27628599)
Member: Sesquiterpene phosphatase astK, gene astK, UniProt P9WEM0, EC 3.1.3.-
  (S,S)-drim-8-en-11-yl phosphate + H2O => (S,S)-drim-8-en-11-ol + phosphate [RHEA:80987] PMID:27628599
  Evidence for the pathway: experimental (PMID:27628599)
